MNXR199101: beta-D-galactosyl-N-acylsphingosine glycohydrolase (configuration-retaining)

Reaction: N-Acylsphingosine + beta-D-galactose = Galactosylceramide + H2O
Not balanced or not checked.
Compounds:
- N-Acylsphingosine (MNXM1105908; keggC:C00195), C19H36NO3*, charge 0, SMILES [*]C(=O)N[C@@H](CO)[C@H](O)/C=C/CCCCCCCCCCCCC
- beta-D-galactose (MNXM112; chebi:27667), C6H12O6, charge 0, SMILES OC[C@H]1O[C@@H](O)[C@H](O)[C@@H](O)[C@H]1O
- Galactosylceramide (MNXM1105960; keggC:C02686), C25H46NO8*, charge 0, SMILES [*]C(=O)N[C@@H](CO[C@@H]1O[C@H](CO)[C@H](O)[C@H](O)[C@H]1O)[C@H](O)/C=C/CCCCCCCCCCCCC
- H2O (WATER; mnx:WATER), H2O, charge 0, SMILES [H]O[H]
EC numbers: 3.2.1.62 (glycosylceramidase)

The same reaction in each source database:
- KEGG R12970 (beta-D-galactosyl-N-acylsphingosine glycohydrolase (configuration-retaining)): Galactosylceramide + H2O <=> N-Acylsphingosine + beta-D-Galactose
